Organism: Homo sapiens

Regulation collected from pathway and interaction resources:
AR (Androgen receptor) regulates transcription of [this gene product] [HTRIdb; PMID 20610535]
ATF1 (Cyclic AMP-dependent transcription factor ATF-1) induces transcription of [this gene product] [RegNetwork, TRED, TRRUST, DoRothEA confidence A; PMID 11722845]
CREB1 (Cyclic AMP-responsive element-binding protein 1) induces transcription of [this gene product] [RegNetwork, TRED, TRRUST, DoRothEA confidence A; PMID 11722845]
hsa-miR-31 targets the mRNA of [this gene product] [miRTarBase; PMID 31934214]
Binding partners, no direction known: CREB3 [KEGG]; CSH1 [KEGG]; ERCC8 [KEGG]

Intercellular roles and location: intracellular, plasma membrane, transmembrane, transporter

Target: SLC20A1
Identifier: Q8WUM9
Protein name: Sodium-dependent phosphate transporter 1